MNXR174688: monosaccharide-transporting ATPase

Reaction: beta-L-arabinopyranose (MNXM1369603) [side 1] + H(+) (MNXM1) [side 1] + ADP (MNXM40333) [side 1] + phosphate (MNXM9) [side 1] = beta-L-arabinopyranose (MNXM1369603) [side 2] + ATP (MNXM3) [side 1] + H2O (WATER) [side 1]
Mass and charge balanced. Transport between compartments.
EC numbers: 3.6.3.17 (Transferred entry: 7.5.2.8)

The same reaction in each source database:
- ModelSEED rxn18366 (monosaccharide-transporting ATPase; 3.6.3.17-RXN.ce.metaexp.BETA-L-ARABINOSE_BETA-L-ARABINOSE; ATP phosphohydrolase (monosaccharide-importing)): H2O [inside] + ATP [inside] + beta-L-arabinopyranose [outside] = ADP [inside] + Phosphate [inside] + H+ [inside] + beta-L-arabinopyranose [inside]
